Pathway figure: The phosphatase and tensin homolog deleted on chromosome ten (PTEN)/Akt pathway and its relationship to the androgen receptor (AR) based on the results of three papers published recently by the laboratories of Charles Sawyers, Damu Tang and Hong Wu
Paper: What controls PTEN and what it controls (in prostate cancer). Paramita M Ghosh. Asian J Androl. 2012 Jan;14(1):130-131. PMC3539299, F1
Possible Homo sapiens genes, matched automatically to the figure's text: MAN2C1, PTEN, MTOR, EGR1, EZH2, FKBP5, AR

Caption: Schematic representation of the phosphatase and tensin homolog deleted on chromosome ten (PTEN)/Akt pathway and its relationship to the androgen receptor (AR) based on the results of three papers published recently by the laboratories of Charles Sawyers, Damu Tang and Hong Wu. mTOR, mammalian target of rapamycin; PI3K, phosphatidylinositol 3-kinase; PIP3, phosphatidyl inositol 3,4,5-trisphosphate; PIP2, phosphatidylinositol 4,5-bisphosphate.
